# Polypeptide N-acetylgalactosaminyltransferase 1 (gene GALNT1, UniProt Q10472, HMDBP01008, locus 18q12.1); also called GalNAc-T1, Polypeptide GalNAc transferase 1, Polypeptide N-acetylgalactosaminyltransferase 1 soluble form, Protein-UDP acetylgalactosaminyltransferase 1, UDP-GalNAc:polypeptide N-acetylgalactosaminyltransferase 1, pp-GaNTase 1

Organism: Homo sapiens
EC: 2.4.1.41
Location: Polypeptide N- acetylgalactosaminyltransferase 1 soluble form:Secreted
General function: Involved in manganese ion binding
Specific function: Catalyzes the initial reaction in O-linked oligosaccharide biosynthesis, the transfer of an N-acetyl-D-galactosamine residue to a serine or threonine residue on the protein receptor. Has a broad spectrum of substrates for peptides such as EA2, Muc5AC, Muc1a, Muc1b and Muc7.
Domains: Glycos_transf_2 (PF00535), Ricin_B_lectin (PF00652)

## Reactions
UDP-N-acetyl-alpha-D-galactosamine + polypeptide = Uridine 5'-diphosphate + N-acetyl-alpha-D-galactosaminyl-polypeptide (experimental data)
UDP-N-acetyl-D-galactosamine + Protein serine = UDP+Tn antigen (experimental data; R05907)

## Pathways
Mucin type O-glycan biosynthesis (map00512); protein glycosylation

## Associated metabolites
Calcium; Manganese; Uridine diphosphate-N-acetylgalactosamine; Uridine 5'-diphosphate; Lactosamine; D-Mannose (PMID 10592235); UDP-N-acetyl-alpha-D-galactosamine

## Gene Ontology
Biological process: protein O-linked glycosylation via threonine; protein O-linked glycosylation via serine; O-glycan processing; post-translational protein modification
Cellular component: integral to membrane; Golgi membrane; perinuclear region of cytoplasm; extracellular region; Golgi cisterna membrane
Molecular function: polypeptide N-acetylgalactosaminyltransferase activity; manganese ion binding

## References
PMID 15489334, PMID 9295285, PMID 9394011, PMID 7592619, PMID 8690719, PMID 8727794